Linoleate metabolism in Homo sapiens
Subsystem of Swainston2016 - Reconstruction of human metabolic network (Recon 2.2) (BioModels MODEL1603150001), a genome-scale metabolic model of Homo sapiens. It holds 24 reactions and 17 genes.

1. RE3258, EC 3.3.2.9
   H2O + vernolic acid <-> 12,13-hydroxyoctadec-9(Z)-enoate  (cytoplasm)
   Genes: EPHX2
   Evidence: PMID 10933884

2. RE3260, EC 2.4.1.17
   UDP-alpha-D-glucuronate(3-) + 12,13-hydroxyoctadec-9(Z)-enoate -> H+ + UDP(3-) + 12-hydroxy-13-O-D-glucuronoside-octadec-9Z-enoate  (cytoplasm)
   Genes: UGT1A1
   Evidence: PMID 10933884

3. RE3264, EC 2.4.1.17
   UDP-alpha-D-glucuronate(3-) + 12,13-hydroxyoctadec-9(Z)-enoate -> H+ + UDP(3-) + 12-O-D-glucuronoside-13-hydroxyoctadec-9Z-enoate  (cytoplasm)
   Genes: UGT1A1
   Evidence: PMID 10933884

4. RE3258, EC 3.3.2.9
   H2O + vernolic acid <-> 12,13-hydroxyoctadec-9(Z)-enoate  (endoplasmic reticulum)
   Genes: EPHX1
   Evidence: PMID 10933884

5. RE3260, EC 2.4.1.17
   UDP-alpha-D-glucuronate(3-) + 12,13-hydroxyoctadec-9(Z)-enoate -> H+ + UDP(3-) + 12-hydroxy-13-O-D-glucuronoside-octadec-9Z-enoate  (endoplasmic reticulum)
   Genes: UGT1A1 or UGT1A10 or UGT1A3 or UGT1A4 or UGT1A5 or UGT1A6 or UGT1A7 or UGT1A9 or UGT2B10 or UGT2B11 or UGT2B15 or UGT2B17 or UGT2B4 or UGT2B7 or UGT2B28
   Evidence: PMID 10933884

6. RE3264, EC 2.4.1.17
   UDP-alpha-D-glucuronate(3-) + 12,13-hydroxyoctadec-9(Z)-enoate -> H+ + UDP(3-) + 12-O-D-glucuronoside-13-hydroxyoctadec-9Z-enoate  (endoplasmic reticulum)
   Genes: UGT1A1 or UGT1A10 or UGT1A3 or UGT1A4 or UGT1A5 or UGT1A6 or UGT1A7 or UGT1A9 or UGT2B10 or UGT2B11 or UGT2B15 or UGT2B17 or UGT2B4 or UGT2B7 or UGT2B28
   Evidence: PMID 10933884

7. RE3259, EC 3.3.2.9
   H2O + 9(10)-EpOME <-> 9,10-hydroxyoctadec-12(Z)-enoate  (cytoplasm)
   Genes: EPHX2
   Evidence: PMID 10933884

8. RE3261, EC 2.4.1.17
   UDP-alpha-D-glucuronate(3-) + 9,10-hydroxyoctadec-12(Z)-enoate -> H+ + UDP(3-) + 9-hydroxy-10-O-D-glucuronoside-12Z-octadecenoate  (cytoplasm)
   Genes: UGT1A1
   Evidence: PMID 10933884

9. RE3265, EC 2.4.1.17
   UDP-alpha-D-glucuronate(3-) + 9,10-hydroxyoctadec-12(Z)-enoate -> H+ + UDP(3-) + 10-hydroxy-octadec-12Z-enoate-9-beta-D-glucuronide  (cytoplasm)
   Genes: UGT1A1
   Evidence: PMID 10933884

10. RE3259, EC 3.3.2.9
   H2O + 9(10)-EpOME <-> 9,10-hydroxyoctadec-12(Z)-enoate  (endoplasmic reticulum)
   Genes: EPHX1
   Evidence: PMID 10933884

11. RE3261, EC 2.4.1.17
   UDP-alpha-D-glucuronate(3-) + 9,10-hydroxyoctadec-12(Z)-enoate -> H+ + UDP(3-) + 9-hydroxy-10-O-D-glucuronoside-12Z-octadecenoate  (endoplasmic reticulum)
   Genes: UGT1A1 or UGT1A10 or UGT1A3 or UGT1A4 or UGT1A5 or UGT1A6 or UGT1A7 or UGT1A9 or UGT2B10 or UGT2B11 or UGT2B15 or UGT2B17 or UGT2B4 or UGT2B7 or UGT2B28
   Evidence: PMID 10933884

12. RE3265, EC 2.4.1.17
   UDP-alpha-D-glucuronate(3-) + 9,10-hydroxyoctadec-12(Z)-enoate -> H+ + UDP(3-) + 10-hydroxy-octadec-12Z-enoate-9-beta-D-glucuronide  (endoplasmic reticulum)
   Genes: UGT1A1 or UGT1A10 or UGT1A3 or UGT1A4 or UGT1A5 or UGT1A6 or UGT1A7 or UGT1A9 or UGT2B10 or UGT2B11 or UGT2B15 or UGT2B17 or UGT2B4 or UGT2B7 or UGT2B28
   Evidence: PMID 10933884

13. RE3409, EC 1.13.11.45
   dioxygen + linoleate -> (11S)-11-hydroperoxylinoleic acid  (cytoplasm)
   Evidence: PMID 11686005

14. RE3410
   9,10-12,13-diepoxy-octadecanoate <-> 12,13-epoxy-9-alkoxy-10E-octadecenoate + H+ + electron  (cytoplasm)
   Evidence: PMID 11408659, 11686005

15. RE3408
   H+ + 12,13-epoxy-9-alkoxy-10E-octadecenoate <-> trans-4,5-epoxy-2(E)-decenal + octanoate radical  (cytoplasm)
   Evidence: PMID 11742529

16. RE3411
   H2O + 13(S)-HPODE(1-) <-> 4-hydroperoxy-2-nonenal + nonanoate  (cytoplasm)
   Evidence: PMID 11408659, 11686005

17. RE2346
   4-hydroperoxy-2-nonenal <-> H2O + (E)-4-oxonon-2-enal  (cytoplasm)
   Evidence: PMID 11408659, 11686005

18. RE3420
   1-hydroperoxy-8-carboxyoctyl 3,4-epoxynon-(2E)-enyl ether + NAD(1-) <-> 2 H+ + (E)-4-oxonon-2-enal + azelaic acid + NADH(2-)  (cytoplasm)
   Evidence: PMID 11408659, 11686005

19. RE3417
   1-hydroperoxy-8-carboxyoctyl 3,4-epoxynon-(2E)-enyl ether <-> H+ + 3,4-epoxynonanal + azelaic acid  (cytoplasm)
   Evidence: PMID 11408659, 11686005

20. RE3413
   4-hydroxynon-2-enal <-> 3,4-epoxynonanal  (cytoplasm)
   Evidence: PMID 11408659, 11686005

21. RE3412
   dioxygen + 9,10-12,13-diepoxy-octadecanoate -> 1-hydroperoxy-8-carboxyoctyl 3,4-epoxynon-(2E)-enyl ether  (cytoplasm)
   Evidence: PMID 11408659, 11686005

22. RE3414
   13-oxy radical-octadecadienoate <-> pentyl radical + 13-oxo-9Z,11E-tridecadienoate  (cytoplasm)
   Evidence: PMID 11742529

23. RE3415
   13-oxy radical-octadecadienoate <-> 12,13-epoxylinoleic acid radical  (cytoplasm)
   Evidence: PMID 11742529

24. RE3407
   dioxygen + L-ascorbate + 12,13-epoxylinoleic acid radical -> monodehydro-L-ascorbate(1-) + 12,13-epoxy-9-hydroperoxy-10E-octadecenoate  (cytoplasm)
   Evidence: PMID 11742529